2,4-dibromophenol
Homo sapiens, Comparative Toxicogenomics Database, MeSH C013930

2,4-dibromophenol results in increased expression of mRNA:
- CYP11A1, CYP11B2, CYP17A1, CYP19A1, HMGCR, HSD17B1, HSD17B4, HSD3B2, STAR (PMID 17447562)

2,4-dibromophenol binds to protein:
- TTR (PMID 10869457)
